aspartate aminotransferase, mitochondrial
KEGG ortholog K14455
Symbol: GOT2
EC: 2.6.1.1

Reactions catalysed
L-Aspartate + 2-Oxoglutarate <=> Oxaloacetate + L-Glutamate (R00355)
L-Phenylalanine + 2-Oxoglutarate <=> Phenylpyruvate + L-Glutamate (R00694)
L-Tyrosine + 2-Oxoglutarate <=> 3-(4-Hydroxyphenyl)pyruvate + L-Glutamate (R00734)
L-Cysteine + 2-Oxoglutarate <=> Mercaptopyruvate + Glutamate (R00896)
L-Cysteate + 2-Oxoglutarate <=> 3-Sulfopyruvate + L-Glutamate (R02433)
3-Sulfino-L-alanine + 2-Oxoglutarate <=> 3-Sulfinylpyruvate + L-Glutamate (R02619)
L-erythro-4-Hydroxyglutamate + 2-Oxoglutarate <=> (4R)-4-Hydroxy-2-oxoglutarate + L-Glutamate (R05052)

Pathways
Arginine biosynthesis (map00220)
Alanine, aspartate and glutamate metabolism (map00250)
Cysteine and methionine metabolism (map00270)
Arginine and proline metabolism (map00330)
Tyrosine metabolism (map00350)
Phenylalanine metabolism (map00360)
Phenylalanine, tyrosine and tryptophan biosynthesis (map00400)
Carbon fixation in photosynthetic organisms (map00710)
Isoquinoline alkaloid biosynthesis (map00950)
Tropane, piperidine and pyridine alkaloid biosynthesis (map00960)
Metabolic pathways (map01100)
Biosynthesis of secondary metabolites (map01110)
Microbial metabolism in diverse environments (map01120)
Carbon metabolism (map01200)
2-Oxocarboxylic acid metabolism (map01210)
Biosynthesis of amino acids (map01230)
Fat digestion and absorption (map04975)

Modules
C4-dicarboxylic acid cycle, phosphoenolpyruvate carboxykinase type (M00170)
C4-dicarboxylic acid cycle, NAD - malic enzyme type (M00171)

Diseases
Early infantile epileptic encephalopathy (H00606)

Functional classification
KEGG Orthology (KO) > Brite Hierarchies > Protein families: metabolism > Amino acid related enzymes
Enzymes > 2. Transferases > 2.6  Transferring nitrogenous groups > 2.6.1  Transaminases > 2.6.1.1  aspartate transaminase
Amino acid related enzymes > Aminotransferase (transaminase) > Class I

Genes in model organisms
Homo sapiens (human): GOT2
Mus musculus (house mouse): Got2
Drosophila melanogaster (fruit fly): Got2
Caenorhabditis elegans (nematode): got-2.2, got-2.1
Saccharomyces cerevisiae (budding yeast): AAT1
Arabidopsis thaliana (thale cress): ASP1
Rattus norvegicus (rat): Got2
Danio rerio (zebrafish): got2b, got2a
Schizosaccharomyces pombe (fission yeast): maa1
Oryza sativa japonica (Japanese rice): 4328828, 4341252

Cross-references
GO: 0004069

References
Niot I et al. Intestinal absorption of long-chain fatty acids: evidence and uncertainties. Prog Lipid Res 48:101-15 (2009) doi:10.1016/j.plipres.2009.01.001
Zhou SL et al. Ethanol up-regulates fatty acid uptake and plasma membrane expression and export of mitochondrial aspartate aminotransferase in HepG2 cells. Hepatology 27:1064-74 (1998) PMID:9537447
